E3 ubiquitin ligase: SOCS5 (suppressor of cytokine signaling 5)
Species: Homo sapiens
Database: UbiBrowser, known E3 ligase substrates
Description: E3 family: SOCS_VHL_BC-box

Substrates (2):
- EGFR (epidermal growth factor receptor): Interestingly, EGFR is degraded by SOCS5 prior to EGF treatment in a ligand- and c-Cbl-independent manner; PMID 15590694
- STAT1 (signal transducer and activator of transcription 1): Overexpression of COL6A1 promoted OS cell migration and invasion via interacting with SOCS5 to suppress STAT1 expression and activation in an ubiquitination and proteasomal degradation manner; PMID 33391546
